Organism: Azotobacter vinelandii (strain DJ / ATCC BAA-1303)

Sub-pathway: 5-formamido-1-(5-phospho-D-ribosyl)imidazole-4-carboxamide from 5-amino-1-(5-phospho-D-ribosyl)imidazole-4-carboxamide (10-formyl THF route)
Step 1 of 1: Bifunctional purine biosynthesis protein PurH, gene purH (Avin_06890), UniProt C1DLJ1, EC 2.1.2.3, 3.5.4.10
  (6R)-10-formyltetrahydrofolate + 5-amino-1-(5-phospho-beta-D-ribosyl)imidazole-4-carboxamide = 5-formamido-1-(5-phospho-D-ribosyl)imidazole-4-carboxamide + (6S)-5,6,7,8-tetrahydrofolate [RHEA:22192]
  IMP + H2O = 5-formamido-1-(5-phospho-D-ribosyl)imidazole-4-carboxamide [RHEA:18445]
  Evidence for the pathway: by sequence model

Sub-pathway: IMP from 5-formamido-1-(5-phospho-D-ribosyl)imidazole-4-carboxamide
Step 1 of 1: Bifunctional purine biosynthesis protein PurH, gene purH (Avin_06890), UniProt C1DLJ1, EC 2.1.2.3, 3.5.4.10
  (6R)-10-formyltetrahydrofolate + 5-amino-1-(5-phospho-beta-D-ribosyl)imidazole-4-carboxamide = 5-formamido-1-(5-phospho-D-ribosyl)imidazole-4-carboxamide + (6S)-5,6,7,8-tetrahydrofolate [RHEA:22192]
  IMP + H2O = 5-formamido-1-(5-phospho-D-ribosyl)imidazole-4-carboxamide [RHEA:18445]
  Evidence for the pathway: by sequence model

Sub-pathway: N(2)-formyl-N(1)-(5-phospho-D-ribosyl)glycinamide from N(1)-(5-phospho-D-ribosyl)glycinamide (formate route)
Step 1 of 1: Formate-dependent phosphoribosylglycinamide formyltransferase, gene purT (Avin_39610), UniProt C1DDZ2, EC 6.3.1.21
  N(1)-(5-phospho-beta-D-ribosyl)glycinamide + formate + ATP => N(2)-formyl-N(1)-(5-phospho-beta-D-ribosyl)glycinamide + ADP + phosphate + H(+) [RHEA:24829]
  Function: Involved in the de novo purine biosynthesis. Catalyzes the transfer of formate to 5-phospho-ribosyl-glycinamide (GAR), producing 5-phospho-ribosyl-N-formylglycinamide (FGAR). Formate is provided by PurU via hydrolysis of 10-formyl-tetrahydrofolate.
  Evidence for the pathway: by sequence model

Sub-pathway: 5-amino-1-(5-phospho-D-ribosyl)imidazole from N(2)-formyl-N(1)-(5-phospho-D-ribosyl)glycinamide
Step 2 of 2: Phosphoribosylformylglycinamidine cyclo-ligase, gene purM (Avin_36890), UniProt C1DRW0, EC 6.3.3.1
  2-formamido-N(1)-(5-O-phospho-beta-D-ribosyl)acetamidine + ATP = 5-amino-1-(5-phospho-beta-D-ribosyl)imidazole + ADP + phosphate + H(+) [RHEA:23032]
  Location: Cytoplasm
  Evidence for the pathway: by sequence model

Pathway: IMP biosynthesis via de novo pathway (purine metabolism) in Azotobacter vinelandii (strain DJ / ATCC BAA-1303).
